Target: hsa-miR-139
Organism: Homo sapiens
Identifier: MIMAT0000250

Regulation collected from pathway and interaction resources:
- EZH2 (Histone-lysine N-methyltransferase EZH2) represses transcription of hsa-miR-139 [TransmiR; PMID 22370893]
- JUN (Transcription factor Jun) induces transcription of hsa-miR-139 [TransmiR; PMID 25499265]
- REST (RE1-silencing transcription factor) regulates transcription of hsa-miR-139 [TransmiR; PMID 24728992]
- TP53 (Cellular tumor antigen p53) induces transcription of hsa-miR-139 [TransmiR; PMID 28119089]